Automatic matches of the figure's words to Homo sapiens gene names (unchecked): CDC42, GIT1, GPM6A, RAC1, CDH2, SMO, CYFIP1, CORO1A, TIAM1, AKT1, CAT, PDK1

Caption: Graphic models of PAK signaling pathways in synaptic plasticity. The upstream activators of PAKs include Cdc42, Rac1, Dock, p75NTR, DAF-16 and PIX/GIT1 and the downstream factors contain GPM6A, GluA1 and LIMK (Henderson and Johnson, ; Kennedy et al., ; Li et al., ; Murata and Constantine-Paton, ; Gu et al., ; Hussain et al., ; Kamiyama et al., ; Ramos et al., ; Byrne et al., ; Kim et al., ; Santini et al., ; Leung et al., ; Feng et al., ). The main effect of PAKs is to regulate the formation of the cytoskeleton by activation of the LIMK-Cofilin pathway. The disruption of PAKs-related pathways is closely associated with diverse neurological disorders
Paper: The p21-activated kinases in neural cytoskeletal remodeling and related neurological disorders. Kaifan Zhang, et al. Protein Cell. 2022 Jan;13(1):6-25. PMC8776968, F4
Pathway figure: P21-activated kinases in neural cytoskeletal remodeling and related neurological disorders
